MNXR164044: reaction in the MetaNetX namespace

Reaction: an [L-cysteine desulfurase]-S-sulfanyl-L-cysteine + a [TusA]-L-cysteine = an [L-cysteine desulfurase]-L-cysteine + a [TusA sulfur-carrier protein]-S-sulfanyl-L-cysteine
Mass and charge balanced.
Compounds:
- an [L-cysteine desulfurase]-S-sulfanyl-L-cysteine (MNXM146527; metacycM:L-Cysteine-Desulfurase-persulfide), C3H5NOS2*2, charge 0, SMILES [*]N[C@@H](CSS)C([*])=O
- a [TusA]-L-cysteine (MNXM147415; metacycM:TusA-L-cysteine), C3H5NOS*2, charge 0, SMILES [*]N[C@@H](CS)C([*])=O
- an [L-cysteine desulfurase]-L-cysteine (MNXM146528; metacycM:Cysteine-Desulfurase-L-cysteine), C3H5NOS*2, charge 0, SMILES [*]N[C@@H](CS)C([*])=O
- a [TusA sulfur-carrier protein]-S-sulfanyl-L-cysteine (MNXM147964; metacycM:TusA-Persulfides), C3H5NOS2*2, charge 0, SMILES [*]N[C@@H](CSS)C([*])=O

The same reaction in each source database:
- MetaCyc RXN-18707: an [L-cysteine desulfurase]-S-sulfanyl-L-cysteine + a [TusA]-L-cysteine => an [L-cysteine desulfurase]-L-cysteine + a [TusA sulfur-carrier protein]-S-sulfanyl-L-cysteine
